Organism: Homo sapiens

Receptors in cell-cell communication lists:
CYSLTR1 (Cysteinyl leukotriene receptor 1): listed by CellPhoneDB v5; Signaling by Lipoxin/Leukotriene; ligand-receptor
CYSLTR2 (Cysteinyl leukotriene receptor 2): listed by CellPhoneDB v5; Signaling by Lipoxin/Leukotriene; ligand-receptor

Ligand: LeukotrieneE4 (made or released through DPEP3)